Source: MetaCyc pathway diagram

Processes:
1. 2,4-dinitrotoluene + O2 + NADH => 4-methyl-5-nitrocatechol + NAD+ + nitrite
   catalysed by: 2,4-dinitrotoluene dioxygenase complex (2,4-dinitrotoluene dioxygenase complex ferredoxin reductase component, 2,4-dinitrotoluene dioxygenase complex oxygenase component α subunit, 2,4-dinitrotoluene dioxygenase complex oxygenase component β subunit, 2,4-dinitrotoluene dioxygenase complex ferredoxin component)
2. NAD(P)H + 4-methyl-5-nitrocatechol + O2 => nitrite + 2-hydroxy-5-methylquinone + H2O + H+ + NAD(P)+
   catalysed by: DntB
3. 2-hydroxy-5-methylquinone + NADH + 2 H+ => NAD+ + 2,4,5-trihydroxytoluene
4. O2 + 2,4,5-trihydroxytoluene => 2,4-dihydroxy-5-methyl-6-oxohexa-2,4-dienoate + H+
   catalysed by: DntD (needs or is activated by Fe2+)
5. 2,4-dihydroxy-5-methyl-6-oxohexa-2,4-dienoate => 4-hydroxy-2-keto-5-methyl-6-oxo-3-hexenoate + H+
   catalysed by: DntG
6. 4-hydroxy-2-keto-5-methyl-6-oxo-3-hexenoate + H2O => methylmalonate semialdehyde + pyruvate
   catalysed by: DntG
7. NAD+ + coenzyme A + H2O + methylmalonate semialdehyde => H+ + propanoyl-CoA + NADH + hydrogencarbonate
   catalysed by: MmsA

This is the pathway 2,4-dinitrotoluene degradation

Identifier: PWY-5642
